CMP-N-acetylneuraminate monooxygenase
EC 1.14.18.2
Class: Oxidoreductases > Acting on paired donors, with incorporation or reduction of molecular oxygen > With another compound as one donor, and incorporation of one atom of oxygen into the other donor
Systematic name: CMP-N-acetylneuraminate,ferrocytochrome-b5:oxygen oxidoreductase (N-acetyl-hydroxylating)
Also called: CMP-N-acetylneuraminic acid hydroxylase; CMP-Neu5Ac hydroxylase; cytidine monophosphoacetylneuraminate monooxygenase; N-acetylneuraminic monooxygenase; cytidine-5'-monophosphate-N-acetylneuraminic acid hydroxylase

Reaction:
CMP-N-acetylneuraminate + 2 ferrocytochrome b5 + O2 + 2 H+ = CMP-N-glycoloylneuraminate + 2 ferricytochrome b5 + H2O

Reactions in KEGG:
N-Acetylneuraminate + 2 Ferrocytochrome b5 + Oxygen + 2 H+ <=> N-Glycoloyl-neuraminate + 2 Ferricytochrome b5 + H2O (R01803)
CMP-N-acetylneuraminate + 2 Ferrocytochrome b5 + Oxygen + 2 H+ <=> CMP-N-glycoloylneuraminate + 2 Ferricytochrome b5 + H2O (R01115)

Substrates:
CMP-N-acetylneuraminate; ferrocytochrome b5; O2; H+

Products:
CMP-N-glycoloylneuraminate; ferricytochrome b5; H2O

Pathways:
O-Antigen nucleotide sugar biosynthesis (map00541)
Metabolic pathways (map01100)

Comment:
This enzyme contains both a Rieske-type [2Fe-2S] cluster and a second iron site. The ferricytochrome b5 produced is reduced by NADH and cytochrome-b5 reductase (EC 1.6.2.2). The enzyme can be activated by Fe2+ or Fe3+.

Orthologs:
CMP-N-acetylneuraminate monooxygenase (CMAH, K08080)

History:
EC 1.14.18.2 created 1992 as EC 1.14.13.45, transferred 2003 to EC 1.14.18.2

References:
Shaw L and Schauer R. The biosynthesis of N-glycoloylneuraminic acid occurs by hydroxylation of the CMP-glycoside of N-acetylneuraminic acid. Biol Chem Hoppe Seyler 369:477-86 (1988) PMID:3202954
Kozutsumi Y et al. Participation of cytochrome b5 in CMP-N-acetylneuraminic acid hydroxylation in mouse liver cytosol. J Biochem (Tokyo) 108:704-6 (1990) PMID:1964451
Schneckenburger P et al. Purification, characterization and reconstitution of CMP-N-acetylneuraminate hydroxylase from mouse liver. Glycoconj J 11:194-203 (1994) PMID:7841794
Kawano T et al. Molecular cloning of cytidine monophospho-N-acetylneuraminic acid hydroxylase. Regulation of species- and tissue-specific expression of N-glycolylneuraminic acid. J Biol Chem 270:16458-63 (1995) PMID:7608218
Schlenzka W et al. CMP-N-acetylneuraminic acid hydroxylase: the first cytosolic Rieske iron-sulphur protein to be described in Eukarya. FEBS Lett 385:197-200 (1996) PMID:8647250
